A scenario is the conversion of a defined substrate into a defined product. Each reaction list is pooled over the scenarios named above it and their alternative paths, so a single conversion may use only some of its reactions.

Scenarios: Allantoin to Glyoxylate (2 paths); Glyoxylate to Glycerate3P (2 paths)
  ATP + Glycerate <=> ADP + H+ + 3-Phosphoglycerate (EC 2.7.1.31)
  NAD + Glycerate <=> NADH + H+ + Tartronate semialdehyde (EC 1.1.1.60)
  NADP + Glycerate <=> NADPH + H+ + Tartronate semialdehyde (EC 1.1.1.60)
  2 Glyoxalate + H+ <=> CO2 + Tartronate semialdehyde (EC 4.1.1.47)
  H2O + Allantoin => H+ + Allantoate (EC 3.5.2.5)
  H2O + Allantoate <=> Urea + Ureidoglycolate (EC 3.5.3.4)
  H2O + 2 H+ + Ureidoglycolate => CO2 + 2 NH3 + Glyoxalate (EC 3.5.1.116, 3.5.3.19)
  NADH + H+ + Oxalurate => NAD + Ureidoglycolate (EC 1.1.1.154, 1.1.1.350)
  NADPH + H+ + Oxalurate => NADP + Ureidoglycolate (EC 1.1.1.154)
  H2O + (S)(+)-Allantoin <=> H+ + Allantoate (EC 3.5.2.5)
  H2O + 2 H+ + Allantoate => CO2 + NH3 + Ureidoglycine (EC 3.5.3.9)
  H2O + Ureidoglycine => NH3 + Ureidoglycolate (EC 3.5.3.-, 3.5.3.26)

These steps belong to the SEED subsystem Allantoin Utilization.